# LexA regulon

Organism: Shewanella woodyi ATCC 51908
Source: RegPrecise 3
Regulator type: Transcription factor
Regulation mode: repressor
Size: 15 genes in 10 operons
Method: comparative genomics reconstruction; positions are relative to the first gene's start codon

Regulated operons:
Operon recG
  Site: ATATGTATATAAATACAGTG at -68 (score 5)
  recG (Swoo_4592): ATP-dependent DNA helicase RecG (EC 3.6.1.-)
Operon lexA-sulA
  Sites: TACTGTATATACTGACAGTT at -45 (score 5.3); TACTGTATAGAAAGACAGGA at -26 (score 5)
  lexA (Swoo_0180): SOS-response repressor and protease LexA (EC 3.4.21.88)
  sulA (Swoo_0179): Cell division inhibitor sulA
Operon umuD-umuC
  Site: TACTGTATAAAAACACAGTT at -38 (score 5.3)
  umuD (Swoo_2465): DNA polymerase V, subunit UmuD
  umuC (Swoo_2466): DNA polymerase V, subunit UmuC
Operon recA
  Site: TACTGTATGACTATACAGTA at -124 (score 5.5)
  recA (Swoo_3340): Recombinase A
Operon topB
  Site: TACTGGTAATTTATACAGTG at -35 (score 5.4)
  topB (Swoo_2976): DNA topoisomerase III (EC 5.99.1.2)
Operon recN
  Sites: TACTGTATTTATGAACAGTA at -64 (score 5.9); TACTGTTCATAAATACAGTA at -42 (score 5.9)
  recN (Swoo_3359): DNA repair protein RecN
Operon dinG-SO1818-SO1817
  Site: CACTGTTATTATGTACAGCT at -37 (score 5.1)
  dinG (Swoo_3086): ATP-dependent helicase DinG/Rad3
  SO1818 (Swoo_3087): protein of unknown function DUF81
  SO1817 (Swoo_3088): Primosomal replication protein N prime-like protein
Operon yebG-yebR
  Site: AACTGTATATAAAAACAGTA at -31 (score 5.9)
  yebG (Swoo_2130): SOS regulon DNA damage-inducible protein
  yebR (Swoo_2131): COG1956, GAF domain-containing protein
Operon dinB
  Site: CACTGTTTTTATATACAGTA at -52 (score 6)
  dinB (Swoo_3604): DNA polymerase IV (EC 2.7.7.7)
Operon xerD
  Site: CACTGTTTTTTTATACAGTA at -48 (score 5.8)
  xerD (Swoo_4307): Site-specific recombinase XerD

Biological process: SOS response
Effector: DNA damage
Regulator family: LexA
Regulator locus tag: Swoo_0180
Regulog: LexA - Shewanellaceae
